Reaction: chlorophyllide a + phytol = chlorophyll a + H2O
Mass and charge balanced.

The same reaction in each source database:
- KEGG: Chlorophyll a + H2O <=> Chlorophyllide + Phytol
- ModelSEED: H2O + Chlorophyll a = 2 H+ + Phytol + Chlorophyllide

Names: chlorophyll chlorophyllidohydrolase; R05618; RXN-7738.d; chlorophyllase
EC numbers: 3.1.1.14 (chlorophyllase)
Source identifiers: KEGG R05618, ModelSEED rxn03895, ModelSEED rxn24415
MetaNetX MNXR192186
